2-Methoxyestradiol
Rattus norvegicus, Comparative Toxicogenomics Database, MeSH D000077584

2-Methoxyestradiol results in decreased expression of protein:
- Epo, Hif1a, Slc2a1, Vegfa (PMID 31850806)

2-Methoxyestradiol affects the expression of protein:
- Aqp1, Aqp4, Vegfa (PMID 21092735)

Interactions in context:
- 2-Methoxyestradiol inhibits the reaction [testosterone enanthate results in decreased expression of BAX mRNA] (PMID 30154949)
- 2-Methoxyestradiol inhibits the reaction [testosterone enanthate results in increased expression of BCL2 mRNA] (PMID 30154949)
- 2-Methoxyestradiol promotes the reaction [methylmercuric chloride results in decreased expression of EPO protein] (PMID 31850806)
- 2-Methoxyestradiol promotes the reaction [Methylmercury Compounds results in decreased expression of EPO protein] (PMID 32461003)
- 2-Methoxyestradiol inhibits the reaction [testosterone enanthate results in increased expression of HIF1A protein] (PMID 30154949)
- 2-Methoxyestradiol promotes the reaction [methylmercuric chloride results in decreased expression of HIF1A protein] (PMID 31850806)
- 2-Methoxyestradiol promotes the reaction [Methylmercury Compounds results in decreased expression of HIF1A protein] (PMID 32461003)
- 2-Methoxyestradiol inhibits the reaction [testosterone enanthate results in increased expression of IL1A protein] (PMID 30154949)
- 2-Methoxyestradiol inhibits the reaction [testosterone enanthate results in increased expression of IL1B protein] (PMID 30154949)
- 2-Methoxyestradiol inhibits the reaction [testosterone enanthate results in increased expression of RELA protein] (PMID 30154949)
- 2-Methoxyestradiol promotes the reaction [methylmercuric chloride results in decreased expression of SLC2A1 protein] (PMID 31850806)
- 2-Methoxyestradiol promotes the reaction [Methylmercury Compounds results in decreased expression of SLC2A1 protein] (PMID 32461003)
- 2-Methoxyestradiol inhibits the reaction [testosterone enanthate results in increased phosphorylation of SMAD2 protein] (PMID 30154949)
- 2-Methoxyestradiol inhibits the reaction [testosterone enanthate results in increased expression of TGFB1 protein] (PMID 30154949)
- 2-Methoxyestradiol promotes the reaction [methylmercuric chloride results in decreased expression of VEGFA protein] (PMID 31850806)
- 2-Methoxyestradiol promotes the reaction [Methylmercury Compounds results in decreased expression of VEGFA protein] (PMID 32461003)

Effects on cell and tissue processes:
- 2-Methoxyestradiol inhibits the reaction [testosterone enanthate results in increased cell population proliferation], in Prostate (PMID 30154949)
- 2-Methoxyestradiol promotes the reaction [methylmercuric chloride results in decreased cellular metabolic process], in Astrocytes, Cells, Cultured (PMID 31850806)
- 2-Methoxyestradiol promotes the reaction [Methylmercury Compounds results in decreased cellular metabolic process], in PC12 Cells (PMID 32461003)
- 2-Methoxyestradiol promotes the reaction [Methylmercury Compounds results in decreased cellular metabolic process], in Hepatocytes, Cell Line (PMID 32461003)
- 2-Methoxyestradiol inhibits the reaction [testosterone enanthate results in increased lipid catabolic process], in Prostate (PMID 30154949)
- [Soot affects regulation of metabolic process] which results in decreased abundance of 2-Methoxyestradiol metabolite, in Serum (PMID 31437482)
- 2-Methoxyestradiol inhibits the reaction [testosterone enanthate results in decreased superoxide dismutase activity], in Prostate (PMID 30154949)
